New look at TCR signaling to NFKB
A new look at TCR signaling to NF-κB. Suman Paul, et al. Trends Immunol. ;34(6):269-281. PMC3674144, F1

The TCR transmits signals through the LAT-SLP76 complex, and possibly through GLK to activate PKCθ. CD28 signals through PI3K and PDK1 to activate PKCθ. Activated PKCθ induces formation of the CARMA1, BCL10, MALT1 (CBM) complex. Newly identified proteins acting on CARMA1 and BCL10 are shown on the left. MALT1 enzymatic protein cleaving functions and caspase-8 recruitment are shown on the right. The CBM complex transmits activating signals to IKK through the ubiquitin ligases TRAF6, TRAF2 and/or MIB2. IKK phosphorylates IκBα leading to IκBα ubiquitination and degradation allowing NF-κB nuclear translocation and gene transcription.

Possible Homo sapiens genes, matched automatically to the figure's text: CD28, PDK1, BCL10, CYLD, MALT1, MIB2, RELB, TRAF6, TRAF2, HOMER3
